Mrpl51 (MGI:MGI:1913743)
Organism: Mus musculus
Type: Gene Ontology causal activity model

Annotated activities:
- Mrpl51 acts causally upstream of or within translation [direct assay: PMID 11402041]
- Mrpl51 has structural constituent of ribosome [direct assay: PMID 11402041]
Other statements:
- Mrpl51 (located in mitochondrial ribosome) [direct assay: PMID 11402041]
- Mrpl51 (located in mitochondrion) [high throughput direct assay: PMID 18614015]